EC 1.1.1.90: aryl-alcohol dehydrogenase (BRENDA) (part 1 of 2)
Synonyms: AADH, AC-BADH, ADH, ADP1, alcohol dehydrogenase, arylalcohol dehydrogenase, BADH, benzyl alcohol dehydrogenase, CADH, CADH II, coniferyl alcohol dehydrogenase, dehydrogenase, aryl alcohol, More, p-hydroxybenzyl alcohol dehydrogenase, TOL-BADH
KEGG pathways: Biosynthesis of secondary metabolites; Geraniol degradation; Limonene and pinene degradation; Microbial metabolism in diverse environments; Naphthalene degradation; Phenylalanine metabolism; Phenylpropanoid biosynthesis; Tyrosine metabolism
MetaCyc pathways: 1,3-dimethylbenzene degradation to 3-methylbenzoate; 1,4-dimethylbenzene degradation to 4-methylbenzoate; 2,5-xylenol and 3,5-xylenol degradation; 3-chlorotoluene degradation II; L-phenylalanine degradation III; L-tyrosine degradation III; beta myrcene degradation; capsiconiate biosynthesis; geraniol and geranial biosynthesis; geraniol and nerol degradation; limonene degradation III (to perillate); limonene degradation IV (anaerobic); m-cresol degradation; p-cymene degradation to p-cumate; phenylethanol biosynthesis; phenylpropanoid biosynthesis; pyruvate fermentation to hexanol (engineered); salicin biosynthesis; salicortin biosynthesis; salidroside biosynthesis; toluene degradation to benzoate
BRENDA pathways: isoprenoid biosynthesis; phenylalanine metabolism; phenylpropanoid biosynthesis; tyrosine metabolism

Chalmers, R.M.; Scott, A.J.; Fewson, C.A. Purification of the benzyl alcohol dehydrogenase and benzaldehyde dehydrogenase encoded by the TOL plasmid pWW53 of Pseudomonas putida MT53 and their preliminary comparison with benzyl alcohol dehydrogenase and benzaldehyde dehydrogenases I and II from Acinetobacter calcoaceticus (1990), J. Gen. Microbiol., 136, 637-643.
Organisms: Acinetobacter calcoaceticus, Pseudomonas putida, Pseudomonas putida MT53
Natural substrates and products: benzyl alcohol + NAD+ -> benzaldehyde + NADH [Pseudomonas putida, Acinetobacter calcoaceticus, Pseudomonas putida MT53]
Substrates and products: 2-methylbenzyl alcohol + NAD+ -> 2-methylbenzaldehyde + NADH + H+ [Pseudomonas putida, Pseudomonas putida MT53]; 3-methylbenzyl alcohol + NAD+ -> 3-methylbenzaldehyde + NADH + H+ [Pseudomonas putida, Pseudomonas putida MT53]; 4-methylbenzyl alcohol + NAD+ -> 4-methylbenzaldehyde + NADH + H+ [Pseudomonas putida, Pseudomonas putida MT53]
Cofactors: NAD+ [Acinetobacter calcoaceticus]; NAD+ (specific for) [Pseudomonas putida]; NADH [Pseudomonas putida, Acinetobacter calcoaceticus]
KM: 0.0406 mM for NAD+ (chromosome-encoded enzyme) [Pseudomonas putida]; 0.081 mM for 3-methylbenzyl alcohol (plasmid-encoded enzyme) [Pseudomonas putida]; 0.106 mM for 4-methylbenzyl alcohol (plasmid-encoded enzyme) [Pseudomonas putida]; 0.118 mM for 4-methylbenzyl alcohol (chromosome-encoded enzyme) [Pseudomonas putida]; 0.121 mM for benzyl alcohol (chromosome-encoded enzyme) [Pseudomonas putida]; 0.146 mM for 3-methylbenzyl alcohol (chromosome-encoded enzyme) [Pseudomonas putida]; 0.219 mM for NAD+ (plasmid-encoded enzyme) [Pseudomonas putida]; 0.233 mM for benzyl alcohol (plasmid-encoded enzyme) [Pseudomonas putida]; 0.605 mM for 2-Methylbenzyl alcohol (plasmid-encoded enzyme) [Pseudomonas putida]; 0.992 mM for 2-Methylbenzyl alcohol (chromosome-encoded enzyme) [Pseudomonas putida]
Specific activity: 376 µmol/min/mg [Pseudomonas putida]
Subunits: tetramer [Acinetobacter calcoaceticus]; tetramer (4 * 43000, SDS-PAGE) [Pseudomonas putida]
Molecular weight: 43000 Da (4 * 43000, SDS-PAGE) [Pseudomonas putida]; 82000 Da (gel filtration) [Pseudomonas putida]
pH optimum: 9.4 [Pseudomonas putida]
Storage: -20°C, concentrated, mixed with ethanediol [Pseudomonas putida]
Purification: enzyme encoded by plasmid TOL [Pseudomonas putida]

Harayama, S.; Rekik, M.; Wubbolts, M.; Rose, K.; Leppik, R.A.; Timmis, K.N. Characterization of five genes in the upper-pathway operon of TOL plasmid pWW0 from Pseudomonas putida and identification of the gene products (1989), J. Bacteriol., 171, 5048-5055.
Organisms: Pseudomonas putida
Substrates and products: 3-methylbenzyl alcohol + NAD+ -> 3-methylbenzaldehyde + NADH + H+
Cofactors: NAD+; NADH

Shaw, J.P.; Harayama, S. Purification and characterisation of TOL plasmid-encoded benzyl alcohol dehydrogenase and benzaldehyde dehydrogenase of Pseudomonas putida (1990), Eur. J. Biochem., 191, 705-714.
Organisms: Pseudomonas putida, Pseudomonas putida mt-2 / ATCC 33015 / DSM 3931 / NCIB 12182 / NCIMB 12182
Natural substrates and products: benzyl alcohol + NAD+ <=> benzaldehyde + NADH [Pseudomonas putida, Pseudomonas putida mt-2 / ATCC 33015 / DSM 3931 / NCIB 12182 / NCIMB 12182]
Substrates and products: 2-aminobenzyl alcohol + NAD+ <=> 2-aminobenzaldehyde + NADH [Pseudomonas putida]; 2-hydroxymethylthiophene + NAD+ <=> 2-formylthiophene + NADH [Pseudomonas putida]; 2-methylbenzyl alcohol + NAD+ <=> 2-methylbenzaldehyde + NADH + H+ [Pseudomonas putida, Pseudomonas putida mt-2 / ATCC 33015 / DSM 3931 / NCIB 12182 / NCIMB 12182]; 3,4-dimethylbenzyl alcohol + NAD+ <=> 3,4-dimethylbenzaldehyde + NADH + H+ [Pseudomonas putida]; 3-aminobenzyl alcohol + NAD+ <=> 3-aminobenzaldehyde + NADH [Pseudomonas putida]; 3-chlorobenzyl alcohol + NAD+ <=> 3-chlorobenzaldehyde + NADH [Pseudomonas putida]; 3-hydroxybenzyl alcohol + NAD+ <=> 3-hydroxybenzaldehyde + NADH [Pseudomonas putida]; 3-methoxybenzyl alcohol + NAD+ <=> 3-methoxybenzaldehyde + NADH [Pseudomonas putida]; 3-methylbenzyl alcohol + NAD+ <=> 3-methylbenzaldehyde + NADH + H+ [Pseudomonas putida]; 3-nitrobenzyl alcohol + NAD+ <=> 3-nitrobenzaldehyde + NADH [Pseudomonas putida]; 4-aminobenzyl alcohol + NAD+ <=> 4-aminobenzaldehyde + NADH [Pseudomonas putida]; 4-methylbenzyl alcohol + NAD+ <=> 4-methylbenzaldehyde + NADH + H+ [Pseudomonas putida]; furfuryl alcohol + NAD+ <=> furfural + NADH [Pseudomonas putida, Pseudomonas putida mt-2 / ATCC 33015 / DSM 3931 / NCIB 12182 / NCIMB 12182]; not: 4-nitrophenyl acetate [Pseudomonas putida, Pseudomonas putida mt-2 / ATCC 33015 / DSM 3931 / NCIB 12182 / NCIMB 12182]; a group of enzymes with broad specificity towards alcohols with an aromatic or cyclohex-1-ene ring, but with low or no activity towards short chain aliphatic alcohols [Pseudomonas putida, Pseudomonas putida mt-2 / ATCC 33015 / DSM 3931 / NCIB 12182 / NCIMB 12182]
Cofactors: contains no prosthetic group such as FAD or FMN [Pseudomonas putida]; NAD+ (enzyme transfers hydride to the pro-R side of the prochiral C4 to the pyridine ring of NAD+) [Pseudomonas putida]; NADH [Pseudomonas putida]
Metals and ions: KBr [Pseudomonas putida]; KCl (activity nearly doubled) [Pseudomonas putida]; KNO3 [Pseudomonas putida]; MgCl2 (slight activation) [Pseudomonas putida]; NaCl [Pseudomonas putida]; NH4Cl [Pseudomonas putida]
Inhibitors (-): dithiothreitol (above 2.5 mM) [Pseudomonas putida]; iodoacetamide (slight) [Pseudomonas putida]; N-ethylmaleimide [Pseudomonas putida]; NADH (noncompetitive) [Pseudomonas putida]; p-chloromercuribenzoate [Pseudomonas putida]; SH-blocking agents [Pseudomonas putida]
Ki: 0.8 mM for NADH [Pseudomonas putida]
KM: 0.0257 mM for benzaldehyde [Pseudomonas putida]; 0.047 mM for NADH [Pseudomonas putida]; 0.0476 mM for NAD+ [Pseudomonas putida]; 0.2194 mM for benzyl alcohol [Pseudomonas putida]
kcat: 228 s-1 for benzyl alcohol [Pseudomonas putida]; 622 s-1 for benzaldehyde [Pseudomonas putida]
Specific activity: 230.3 µmol/min/mg [Pseudomonas putida]
Subunits: dimer (2 * 42000, SDS-PAGE) [Pseudomonas putida]
Molecular weight: 42000 Da (2 * 42000, SDS-PAGE) [Pseudomonas putida]; 90000 Da (gel filtration) [Pseudomonas putida]
pH optimum: 9.4 [Pseudomonas putida]
pH range: 7.5-10.5 (pH 7.5: about 15% of activity maximum, pH 10.5: about 20% of activity maximum) [Pseudomonas putida]
Temperature optimum: 25 °C (assay at) [Pseudomonas putida]
Thermal stability: 37 °C (after 21 h no loss of activity) [Pseudomonas putida]; 56 °C (after 10 min complete loss of activity) [Pseudomonas putida]
Stability: 2-mercaptoethanol stabilizes [Pseudomonas putida]; benzyl alcohol stabilizes slightly [Pseudomonas putida]; dithiothreitol stabilizes [Pseudomonas putida]; MgCl2 stabilizes slightly [Pseudomonas putida]
Storage: -70°C, enzyme dialyzed against buffer containing 40% glycerol [Pseudomonas putida]
Purification: enzyme encoded by plasmid TOL [Pseudomonas putida]

Abril, M.A.; Michan, C.; Timmis, K.N.; Ramos, J.L. Regulator and enzyme specificities of the TOL plasmid-encoded upper pathway for degradation of aromatic hydrocarbons and expansion of the substrate range of the pathway [published erratum appears in J Bacteriol 1990 Jun;172(6):3534] (1989), J. Bacteriol., 171, 6782-6790.
Organisms: Pseudomonas putida
Natural substrates and products: benzyl alcohol + NAD+ -> benzaldehyde + NADH
Substrates and products: 2-methylbenzyl alcohol + NAD+ -> 2-methylbenzaldehyde + NADH + H+; 3,5-dichlorobenzyl alcohol + NAD+ <=> 3,5-dichlorobenzaldehyde + NADH; 3-chlorobenzyl alcohol + NAD+ -> 3-chlorobenzaldehyde + NADH; 3-hydroxybenzyl alcohol + NAD+ -> 3-hydroxybenzaldehyde + NADH; 3-methylbenzyl alcohol + NAD+ -> 3-methylbenzaldehyde + NADH + H+; 4-chlorobenzyl alcohol + NAD+ <=> 4-chlorobenzaldehyde + NADH; 4-ethylbenzyl alcohol + NAD+ <=> 4-ethylbenzaldehyde + NADH; 4-methylbenzyl alcohol + NAD+ -> 4-methylbenzaldehyde + NADH + H+
Cofactors: NAD+; NADH

Inouye, S.; Nakazawa, A.; Nakazawa, T. Molecular cloning of TOL genes xylB and xylE in Escherichia coli (1981), J. Bacteriol., 145, 1137-1143.
Organisms: Pseudomonas putida
Cofactors: NAD+; NADH

MacKintosh, R.W.; Fewson, C.A. Benzyl alcohol dehydrogenase and benzaldehyde dehydrogenase II from Acinetobacter calcoaceticus. Purification and preliminary characterization (1988), Biochem. J., 250, 743-751.
Organisms: Acinetobacter calcoaceticus
Natural substrates and products: benzyl alcohol + NAD+ <=> benzaldehyde + NADH
Cofactors: NAD+; NADH
KM: 0.0152 mM for NAD+; 0.0173 mM for benzyl alcohol
Specific activity: 238 µmol/min/mg
Subunits: tetramer (4 * 39700, SDS-PAGE, cross-linking experiments in vitro using dimethylsuberimidate)
Molecular weight: 39700 Da (4 * 39700, SDS-PAGE, cross-linking experiments in vitro using dimethylsuberimidate); 155000 Da (gel filtration)
pH optimum: 8.9 (benzaldehyde + NADH); 9.2 (benzyl alcohol + NAD+)

MacKintosh, R.W.; Fewson, C.A. Benzyl alcohol dehydrogenase and benzaldehyde dehydrogenase II from Acinetobacter calcoaceticus. Substrate specificities and inhibition studies (1988), Biochem. J., 255, 653-661.
Organisms: Acinetobacter calcoaceticus
Natural substrates and products: benzyl alcohol + NAD+ -> benzaldehyde + NADH
Substrates and products: 2-hydroxybenzyl alcohol + NAD+ <=> 2-hydroxybenzaldehyde + NADH; 2-hydroxymethylthiophene + NAD+ <=> 2-formylthiophene + NADH; 2-methoxybenzyl alcohol + NAD+ <=> 2-methoxybenzaldehyde + NADH; 3,4-dimethoxybenzyl alcohol + NAD+ <=> 3,4-dimethoxybenzaldehyde + NADH; 3-methoxybenzyl alcohol + NAD+ -> 3-methoxybenzaldehyde + NADH; 4-hydroxy-3-methoxybenzyl alcohol + NAD+ <=> 4-hydroxy-3-methoxybenzaldehyde + NADH; 4-hydroxybenzyl alcohol + NAD+ <=> 4-hydroxybenzaldehyde + NADH; 4-isopropylbenzyl alcohol + NAD+ <=> 4-isopropylbenzaldehyde + NADH; 4-methoxybenzyl alcohol + NAD+ <=> 4-methoxybenzaldehyde + NADH; cinnamyl alcohol + NAD+ <=> cinnamic aldehyde + NADH; coniferyl alcohol + NAD+ <=> coniferyl aldehyde + NADH + H+; furan-2-methanol + NAD+ <=> 2-formylfuran + NADH; alcohols that are not oxidized; perillyl alcohol + NAD+ <=> perillaldehyde + NADH
Cofactors: NAD+; NADH
Inhibitors (-): 2-Bromobenzaldehyde (0.01 mM, 88% inhibition); 2-Chlorobenzaldehyde (0.01 mM, 95% inhibition); 2-Fluorobenzaldehyde (0.1 mM, 100% inhibition); 3,4-dimethoxybenzaldehyde (0.1 mM, 10% inhibition); 3-methylbenzaldehyde (0.1 mM, 75% inhibition); 4-Isopropylbenzaldehyde (0.01 mM, 87% inhibition); iodoacetamide (slight); iodoacetate; N-ethylmaleimide; p-chloromercuribenzoate; pentafluorobenzaldehyde (0.1 mM, 44% inhibition)
KM: 0.018 mM for perillyl alcohol; 0.026 mM for benzyl alcohol; 0.044 mM for coniferyl alcohol; 0.046 mM for 4-Hydroxybenzyl alcohol; 0.053 mM for 3,4-dimethoxybenzyl alcohol; 0.057 mM for 4-methoxybenzyl alcohol; 0.09 mM for 2-hydroxybenzyl alcohol; 0.093 mM for cinnamyl alcohol; 0.111 mM for 2-Methoxybenzyl alcohol; 0.111 mM for 4-Isopropylbenzyl alcohol; 0.111 mM for thiophen-2-methanol; 0.145 mM for 3-Methoxybenzyl alcohol
kcat: 80 s-1 for 4-Hydroxybenzyl alcohol; 83 s-1 for perillyl alcohol; 116 s-1 for 4-methoxybenzyl alcohol; 131 s-1 for benzyl alcohol; 141 s-1 for cinnamyl alcohol; 144 s-1 for 4-Isopropylbenzyl alcohol; 156 s-1 for 3-Methoxybenzyl alcohol

Poh, C.L.; Bayly, R.C. Evidence for isofunctional enzymes used in m-cresol and 2,5-xylenol degradation via the gentisate pathway in Pseudomonas alcaligenes (1980), J. Bacteriol., 143, 59-69.
Organisms: Pseudomonas alcaligenes
Cofactors: NAD+; NADH

Keat, M.J.; Hopper, D.J. The aromatic alcohol dehydrogenases in Pseudomonas putida N.C.I.B. 9869 grown on 3,5-xylenol and p-cresol (1978), Biochem. J., 175, 659-667.
Organisms: Pseudomonas putida
Cofactors: NAD+ (specific for); NADH
Inhibitors (-): p-chloromercuribenzoate
Specific activity: 20.31-58.7 µmol/min/mg
Molecular weight: 75000 Da (gel filtration, p-cresol grown cells); 122000 Da (gel filtration, 3,5-xylenol grown cells, activity 2); 145000 Da (gel filtration, 3,5-xylenol grown cells, activity 1)
pH optimum: 9.5
Temperature optimum: 30 °C (assay at)
Stability: dithiothreitol stabilizes
Purification: two distinct NAD+-dependent m-hydroxybenzyl alcohol dehydrogenases from cells grown on 3,5-xylenol, differing in relative rates with the various substrates, another NAD+-dependent alcohol dehydrogenase, not identical with the former ones from p-cresol-grown cells

Collins, J.; Hegeman, G. Benzyl alcohol metabolism by Pseudomonas putida: a paradox resolved (1984), Arch. Microbiol., 138, 153-160.
Organisms: Pseudomonas putida
Cofactors: NAD+; NADH

Yamanaka, K.; Minoshima, R. Identification and characterization of a nicotinamide adenine dinucleotide-dependent p-hydroxybenzyl alcohol dehydrogenase from Rhodopseudomonas acidophila M402 (1984), Agric. Biol. Chem., 48, 1161-1171.
Organisms: Rhodoblastus acidophilus
Protein: enzyme also capable of oxidizing aliphatic primary alcohols with NAD+
Substrates and products: enzyme from Rhodopseudomonas acidophila has broad specificity for aromatic alcohols and is also capable of oxidizing aliphatic alcohols with NAD+; enzyme also capable of oxidizing aliphatic primary alcohols with NAD+
Cofactors: NAD+; NADH
Molecular weight: 27000 Da (gel filtration)
Purification: enzyme also capable of oxidizing aliphatic primary alcohols with NAD+

Jaaska, V.; Jaaska, V. Isoenzymes of aromatic alcohol dehydrogenase in rye and triticale (1984), Biochem. Physiol. Pflanz., 179, 21-30.
Organisms: Dasypyrum villosum, Secale montanum, Secale sylvestre, Triticale turgidocereale, Triticum turgidum, Elymus repens, Secale cereale, Triticum monococcum subsp. aegilopoides
Protein: wheatgrass [Elymus repens]; rye [Secale cereale]; wheat [Triticum monococcum subsp. aegilopoides]
Cofactors: NAD+ [Secale cereale, Triticum turgidum, Secale montanum, Secale sylvestre, Dasypyrum villosum, Triticum monococcum subsp. aegilopoides, Triticale turgidocereale, Elymus repens]; NADH [Secale cereale, Triticum turgidum, Secale montanum, Secale sylvestre, Dasypyrum villosum, Triticum monococcum subsp. aegilopoides, Triticale turgidocereale, Elymus repens]
Inhibitors (-): AgNO3 [Dasypyrum villosum, Elymus repens, Secale cereale, Secale montanum, Secale sylvestre, Triticale turgidocereale, Triticum monococcum subsp. aegilopoides, Triticum turgidum]; p-chloromercuribenzoate [Dasypyrum villosum, Elymus repens, Secale cereale, Secale montanum, Secale sylvestre, Triticale turgidocereale, Triticum monococcum subsp. aegilopoides, Triticum turgidum]
Source tissue: seedling [Secale cereale, Triticum turgidum, Secale montanum, Secale sylvestre, Dasypyrum villosum, Triticum monococcum subsp. aegilopoides, Triticale turgidocereale, Elymus repens]
Subunits: monomer [Secale cereale]

Curtis, A.J.; Shirk, M.C.; Fall, R. Allylic or benzylic stabilization is essential for catalysis by bacterial benzyl alcohol dehydrogenases (1999), Biochem. Biophys. Res. Commun., 259, 220-223.
Organisms: Acinetobacter calcoaceticus, Pseudomonas putida
Natural substrates and products: benzyl alcohol + NAD+ -> benzaldehyde + NADH [Pseudomonas putida, Acinetobacter calcoaceticus]
Substrates and products: (R)-perillyl alcohol + NAD+ -> (R)-perillaldehyde + NADH (61% activity relative to benzyl alcohol) [Acinetobacter calcoaceticus]; (R)-perillyl alcohol + NAD+ -> (R)-perillaldehyde + NADH (49% activity relative to benzyl alcohol) [Pseudomonas putida]; (S)-perillyl alcohol + NAD+ -> (S)-perillaldehyde + NADH (85% activity relative to benzyl alcohol) [Acinetobacter calcoaceticus]; (S)-perillyl alcohol + NAD+ -> (S)-perillaldehyde + NADH (68% activity relative to benzyl alcohol) [Pseudomonas putida]; 3-methyl-2-buten-1-ol + NAD+ -> 3-methyl-2-buten-1-al + NADH (210% activity relative to benzyl alcohol) [Acinetobacter calcoaceticus]; 3-methyl-2-buten-1-ol + NAD+ <=> 3-methyl-2-buten-1-al + NADH (180% activity relative to benzyl alcohol) [Pseudomonas putida]; 4-aminobenzyl alcohol + NAD+ <=> 4-aminobenzaldehyde + NADH (270% activity relative to benzyl alcohol) [Acinetobacter calcoaceticus]; 4-aminobenzyl alcohol + NAD+ <=> 4-aminobenzaldehyde + NADH (280% activity relative to benzyl alcohol) [Pseudomonas putida]; geraniol + NAD+ -> geranial + NADH + H+ (68% activity relative to benzyl alcohol) [Pseudomonas putida]; geraniol + NAD+ -> geranial + NADH + H+ (63% activity relative to benzyl alcohol) [Acinetobacter calcoaceticus]; nerol + NAD+ -> neral + NADH + H+ (25% activity relative to benzyl alcohol) [Acinetobacter calcoaceticus]; nerol + NAD+ -> neral + NADH + H+ (77% activity relative to benzyl alcohol) [Pseudomonas putida]
Cofactors: NAD+ [Pseudomonas putida, Acinetobacter calcoaceticus]; NADH [Pseudomonas putida, Acinetobacter calcoaceticus]
KM: 0.017 mM for 3-methyl-2-buten-1-ol [Acinetobacter calcoaceticus]; 0.046 mM for benzyl alcohol [Acinetobacter calcoaceticus]; 0.11 mM for 3-methyl-2-buten-1-ol [Pseudomonas putida]; 0.13 mM for benzyl alcohol [Pseudomonas putida]
kcat: 18 s-1 for benzyl alcohol [Pseudomonas putida]; 37 s-1 for 3-methyl-2-buten-1-ol [Acinetobacter calcoaceticus]; 41 s-1 for 3-methyl-2-buten-1-ol [Acinetobacter calcoaceticus]; 63 s-1 for benzyl alcohol [Acinetobacter calcoaceticus]
Cloning: expression in Escherichia coli [Pseudomonas putida, Acinetobacter calcoaceticus]

Shaw, J.P.; Rekik, M.; Schwager, F.; Harayama, S. Kinetic studies on benzyl alcohol dehydrogenase encoded by TOL plasmid pWWO. A member of the zinc-containing long chain alcohol dehydrogenase family (1993), J. Biol. Chem., 268, 10842-10850.
Organisms: Pseudomonas putida
Protein: xylB (P39849)
Reaction and mechanism: an aromatic alcohol + NAD+ = an aromatic aldehyde + NADH + H+ (ordered bi-bi kinetic mechanism)
Natural substrates and products: benzyl alcohol + NAD+ <=> benzaldehyde + NADH; benzyl alcohol + NAD+ -> benzaldehyde + NADH
Substrates and products: 3-chlorobenzyl alcohol + NAD+ <=> 3-chlorobenzaldehyde + NADH; 3-methoxybenzyl alcohol + NAD+ <=> 3-methoxybenzaldehyde + NADH; 3-methylbenzyl alcohol + NAD+ -> 3-methylbenzaldehyde + NADH + H+
Cofactors: NAD+; NADH
Metals and ions: KBr (activity nearly doubled in presence of salts); KCl; KCl (activity nearly doubled in presence of salts); KNO3 (activity nearly doubled in presence of salts); NaCl (activity nearly doubled in presence of salts); NH4Cl (activity nearly doubled in presence of salts); Zn2+ (1.9 mol of Zn2+ per mol subunit)
Inhibitors (-): 1,10-phenanthroline; product inhibition
KM: 0.04-0.065 mM for benzaldehyde; 0.145-0.155 mM for benzyl alcohol; 0.195-0.225 mM for NAD+; 0.46-1.49 mM for NADH
Subunits: dimer (2 * 38519, sequence of cDNA)
Molecular weight: 38519 Da (2 * 38519, sequence of cDNA)
pH optimum: 5.7 (benzaldehyde + NADH)

Inoue, J.; Tomioka, N.; Itai, A.; Harayama, S. Proton transfer in benzyl alcohol dehydrogenase during catalysis: alternate proton-relay routes (1998), Biochemistry, 37, 3305-3311.
Organisms: Pseudomonas putida
Natural substrates and products: benzyl alcohol + NAD+ -> benzaldehyde + NADH
Cofactors: NAD+; NADH
Variants: H47Q (increased Km for benzyl alcohol and benzaldehyde, decreased Km for NAD+ and NADH); H47Q/V61H (unchanged Km for benzyl alcohol, decreased Km for NAD+ and benzaldehyde)

Biegert, T.; Altenschmidt, U.; Eckerskorn, C.; Fuchs, G. Purification and properties of benzyl alcohol dehydrogenase from a denitrifying Thauera sp (1995), Arch. Microbiol., 163, 418-423.
Organisms: Thauera sp.
Natural substrates and products: benzyl alcohol + NAD+ <=> benzaldehyde + NADH
Substrates and products: 2-fluorobenzyl alcohol + NAD+ <=> 2-fluorobenzaldehyde + NADH; 4-hydroxybenzyl alcohol + NAD+ <=> 4-hydroxybenzaldehyde + NADH (125% of benzyl alcohol activity)
Cofactors: NAD+; NADH
Inhibitors (-): 5,5'-dithiobis-(2-nitrobenzoate); no inhibition by O2, EDTA, 2,2'bipyridy, pyrazole; p-chloromercuribenzoate
KM: 0.05 mM for NAD+; 0.3 mM for 4-Hydroxybenzyl alcohol; 0.32 mM for benzyl alcohol
kcat: 85 s-1 for benzyl alcohol
Specific activity: 0.106 µmol/min/mg
Subunits: tetramer (4 * 40000, SDS-PAGE)
Molecular weight: 40000 Da (4 * 40000, SDS-PAGE); 160000 Da (gel filtration)
pH optimum: 6 (reduction of benzaldehyde); 9.2 (benzyl alcohol + NAD+)
pH range: 4.7-7.6 (less than half-maximal activity above and below, reduction of benzaldehyde); 8.5-9.7 (less than half-maximal activity above and below, oxidation of benzyl alcohol)

Overhage, J.; Steinbuchel, A.; Priefert, H. Biotransformation of eugenol to ferulic acid by a recombinant strain of Ralstonia eutropha H16 (2002), Appl. Environ. Microbiol., 68, 4315-4321.
Organisms: Cupriavidus necator, Pseudomonas putida
Protein: recombinant strain H16(pBBR1-JO2ehyABcalAcalB) [Cupriavidus necator]
Substrates and products: coniferyl alcohol + NAD+ -> coniferyl aldehyde + NADH + H+ (biotransformation of eugenol to ferulic acid) [Pseudomonas putida, Cupriavidus necator]
Cofactors: NAD+ [Pseudomonas putida, Cupriavidus necator]
Specific activity: 0.22 µmol/min/mg (recombinant strain) [Cupriavidus necator]; 0.24 µmol/min/mg (comparison to recombinant enzymes) [Pseudomonas putida]
Cloning: expression in Escherichia coli XL1-Blue [Pseudomonas putida]
Application: biotechnology (biotechnological production of vanillin) [Pseudomonas putida]; synthesis (biotechnological production of vanillin) [Cupriavidus necator]

Ichinose, H.; Wariishi, H.; Tanaka, H. Molecular analysis of arylalcohol dehydrogenase of Coriolus versicolor expressed against exogenous addition of dibenzothiophene derivatives (2002), J. Basic Microbiol., 42, 327-336.
Organisms: Trametes versicolor
Protein: aad (Q8X1V7)
Natural substrates and products: the enzyme may play important role in the fungal conversion of 4-methyldibenzothiophene-5-oxide or its metabolic products

Millanes, A.M.; Fontaniella, B.; Legaz, M.E.; Vicente, C. Histochemical detection of an haematommoyl alcohol dehydrogenase in the lichen Evernia prunastri (2003), Plant Physiol. Biochem., 41, 786-791.
Organisms: Evernia prunastri
Natural substrates and products: 2,4-dihydroxy-3-(hydroxymethyl)-6-methylbenzoic acid + NAD+ -> 3-formyl-2,4-dihydroxy-6-methylbenzoic acid + NADH (the enzyme plays a role in the atranorin pathway)
Substrates and products: 2,4-dihydroxy-3-(hydroxymethyl)-6-methylbenzoic acid + NAD+ -> 3-formyl-2,4-dihydroxy-6-methylbenzoic acid + NADH
Cofactors: NAD+
Source tissue: medulla oblongata; thallus

Garcia-Pena, I.; Hernandez, S.; Auria, R.; Revah, S. Correlation of biological activity and reactor performance in biofiltration of toluene with the fungus Paecilomyces variotii CBS115145 (2005), Appl. Environ. Microbiol., 71, 4280-4285.
Organisms: Paecilomyces variotii, Paecilomyces variotii CBS115145
Natural substrates and products: benzaldehyde + NAD(P)H + H+ -> benzyl alcohol + NAD(P)+ [Paecilomyces variotii, Paecilomyces variotii CBS115145]; the enzyme is involved in the toluene metabolic pathway, overview [Paecilomyces variotii, Paecilomyces variotii CBS115145]
Cofactors: NAD+ (preferred cofactor) [Paecilomyces variotii]; NADP+ [Paecilomyces variotii]
Metals and ions: Mg2+ [Paecilomyces variotii]
Specific activity: 0.0002 µmol/min/mg (biofilter culture cell extract, cofactor NADP+) [Paecilomyces variotii]; 0.016 µmol/min/mg (liquid culture cell extract, cofactor NAD+) [Paecilomyces variotii]; 0.036 µmol/min/mg (biofilter culture cell extract, cofactor NAD+) [Paecilomyces variotii]; 0.05 µmol/min/mg (liquid culture cell extract, cofactor NADP+) [Paecilomyces variotii]
Source tissue: liquid culture grown on toluene or intermediates of the toluene metabolic pathway, growth efficiency overview [Paecilomyces variotii]
pH optimum: 7.5 (assay at) [Paecilomyces variotii]
Temperature optimum: 30 °C (assay at) [Paecilomyces variotii]
Application: degradation (the enzyme is active in toluene degradtion in a reactor, containing the fungus Paecilomyces variotii strain CBS115145, for biofiltration of toluene) [Paecilomyces variotii]
Names used: benzyl alcohol dehydrogenase [Paecilomyces variotii]

Peng, X.; Taki, H.; Komukai, S.; Sekine, M.; Kanoh, K.; Kasai, H.; Choi, S.K.; Omata, S.; Tanikawa, S.; Harayama, S.; Misawa, N. Characterization of four Rhodococcus alcohol dehydrogenase genes responsible for the oxidation of aromatic alcohols (2006), Appl. Microbiol. Biotechnol., 71, 824-832.
Organisms: Rhodococcus erythropolis, Rhodococcus erythropolis PR4
Protein: Q2Z1W3, adhB (Q2Z1W4), adhA (Q2Z1W5) (Q2Z1W3: gene adhC; gene adhA; adhB (Q2Z1W4): gene adhB; gene adhB; adhA (Q2Z1W5): gene adhA; gene adhA) [Rhodococcus erythropolis, Rhodococcus erythropolis PR4]
Natural substrates and products: 2-hydroxybenzyl alcohol + NAD+ -> 2-hydroxybenzaldehyde + NADH [Rhodococcus erythropolis]; 2-hydroxymethyl-6-methylnaphthalene + NAD+ -> 2-formyl-6-methylnaphthalene + NADH (low activity) [Rhodococcus erythropolis]; 2-hydroxymethylnaphthalene + NAD+ -> 2-formylnaphthalene + NADH (low activity) [Rhodococcus erythropolis]; 2-methoxybenzyl alcohol + NAD+ -> 2-methoxybenzaldehyde + NADH + H+ [Rhodococcus erythropolis]; 2-methylbenzyl alcohol + NAD+ -> 2-methylbenzaldehyde + NADH + H+ [Rhodococcus erythropolis, Rhodococcus erythropolis PR4]; 3-chlorobenzyl alcohol + NAD+ -> 3-chlorobenzaldehyde + NADH (low activity) [Rhodococcus erythropolis]; 3-hydroxybenzyl alcohol + NAD+ -> 3-hydroxybenzaldehyde + NADH [Rhodococcus erythropolis]; 3-methoxybenzyl alcohol + NAD+ -> 3-methoxybenzaldehyde + NADH + H+ [Rhodococcus erythropolis]; 3-methylbenzyl alcohol + NAD+ -> 3-methylbenzaldehyde + NADH + H+ [Rhodococcus erythropolis, Rhodococcus erythropolis PR4]; 4-hydroxybenzyl alcohol + NAD+ -> 4-hydroxybenzaldehyde + NADH [Rhodococcus erythropolis]; 4-methoxybenzyl alcohol + NAD+ -> 4-methoxybenzaldehyde + NADH + H+ [Rhodococcus erythropolis]; 4-methylbenzyl alcohol + NAD+ -> 4-methylbenzaldehyde + NADH + H+ [Rhodococcus erythropolis, Rhodococcus erythropolis PR4]; benzyl alcohol + NAD+ -> benzaldehyde + NADH (a step in methylbenzene conversion) [Rhodococcus erythropolis, Rhodococcus erythropolis PR4]; vanillyl alcohol + NAD+ -> vanillyl aldehyde + NADH + H+ [Rhodococcus erythropolis]; xylene-2,2'-diol + NAD+ -> ? + NADH (low activity) [Rhodococcus erythropolis]
Substrates and products: benzyl alcohol + NAD+ -> benzaldehyde + NADH [Rhodococcus erythropolis, Rhodococcus erythropolis PR4]
Cofactors: NAD+ [Rhodococcus erythropolis]
Cloning: gene adhA, DNA and amino acid sequence determination and analysis, phylogenetic tree, functional expression in Escherichia coli [Rhodococcus erythropolis]; gene adhB, DNA and amino acid sequence determination and analysis, phylogenetic tree, functional expression in Escherichia coli [Rhodococcus erythropolis]; gene adhC, DNA and amino acid sequence determination and analysis, phylogenetic tree, functional expression in Escherichia coli [Rhodococcus erythropolis]
Names used: ADH [Rhodococcus erythropolis]; alcohol dehydrogenase [Rhodococcus erythropolis]

Shimizu, M.; Yuda, N.; Nakamura, T.; Tanaka, H.; Wariishi, H. Metabolic regulation at the tricarboxylic acid and glyoxylate cycles of the lignin-degrading basidiomycete Phanerochaete chrysosporium against exogenous addition of vanillin (2005), Proteomics, 5, 3919-3931.
Organisms: Phanerodontia chrysosporium
Protein: strain ATCC 34541
Natural substrates and products: the enzyme plays a role in vanillin and aromatic compound metabolism, application of vanillin to the mycelium leads to up-regulation of enzymes involved in vanillin metabolism and also in glycolysis, the tricarboxylic acid cycle, the pentose-phosphate cycle, and heme biosynthesis, overview
Activators (+): application of vanillin to the mycelium leads to up-regulation of enzymes involved in vanillin metabolism and also in glycolysis, the tricarboxylic acid cycle, the pentose-phosphate cycle, and heme biosynthesis, overview
Localisation: cytosol
Source tissue: mycelium
Subunits: 43000, about, sequence calculation
Molecular weight: 43000 Da (43000, about, sequence calculation)
pI: 6.7 (sequence calculation)
Purification: partially, subcellular fractionation

Landete, J.M.; Rodriguez, H.; de Las Rivas, B.; Munoz, R. Characterization of a benzyl alcohol dehydrogenase from Lactobacillus plantarum WCFS1 (2008), J. Agric. Food Chem., 56, 4497-4503.
Organisms: Lactiplantibacillus plantarum, Lactiplantibacillus plantarum WCFS1, Lactiplantibacillus plantarum WCFS1 NCIMB 8826
Protein: gene lp_3054 [Lactiplantibacillus plantarum WCFS1, Lactiplantibacillus plantarum WCFS1 NCIMB 8826]
Natural substrates and products: benzyl alcohol + NAD(P)+ -> benzaldehyde + NAD(P)H + H+ [Lactiplantibacillus plantarum WCFS1, Lactiplantibacillus plantarum WCFS1 NCIMB 8826]; cinnamyl alcohol + NAD(P)+ -> cinnamyl aldehyde + NAD(P)H + H+ [Lactiplantibacillus plantarum WCFS1, Lactiplantibacillus plantarum WCFS1 NCIMB 8826]; coniferyl alcohol + NAD(P)+ -> coniferyl aldehyde + NAD(P)H + H+ [Lactiplantibacillus plantarum WCFS1, Lactiplantibacillus plantarum WCFS1 NCIMB 8826]; geraniol + NAD(P)+ -> geranial + NAD(P)H + H+ [Lactiplantibacillus plantarum WCFS1]; nerol + NAD(P)+ -> (2E)-3,7-dimethylocta-2,6-dienal + NAD(P)H + H+ [Lactiplantibacillus plantarum WCFS1]; phenethyl alcohol + NAD(P)+ -> phenylacetaldehyde + NAD(P)H + H+ [Lactiplantibacillus plantarum WCFS1]
Substrates and products: benzyl alcohol + NAD+ -> benzaldehyde + NADH (less active in the presence of NADP+ than in the presence of NAD+) [Lactiplantibacillus plantarum]; benzyl alcohol + NADP+ -> benzaldehyde + NADPH (less active in the presence of NADP+ than in the presence of NAD+) [Lactiplantibacillus plantarum]; cinnamyl alcohol + NAD(P)+ -> cinnamyl aldehyde + NAD(P)H + H+ (67% activity compared to activity with benzyl alcohol) [Lactiplantibacillus plantarum WCFS1, Lactiplantibacillus plantarum WCFS1 NCIMB 8826]; cinnamyl alcohol + NAD+ -> cinnamyl aldehyde + NADH + H+ (67% of the activity with benzyl alcohol) [Lactiplantibacillus plantarum]; coniferyl alcohol + NAD(P)+ -> coniferyl aldehyde + NAD(P)H + H+ (59% activity compared to activity with benzyl alcohol) [Lactiplantibacillus plantarum WCFS1]; coniferyl alcohol + NAD+ -> coniferyl aldehyde + NADH + H+ (59% of the activity with benzyl alcohol) [Lactiplantibacillus plantarum]; geraniol + NAD(P)+ -> geranial + NAD(P)H + H+ (105% activity compared to activity with benzyl alcohol) [Lactiplantibacillus plantarum WCFS1]; geraniol + NAD+ -> (2Z)-3,7-dimethylocta-2,6-dienal + NADH + H+ (105% of the activity with benzyl alcohol) [Lactiplantibacillus plantarum]; no activity with tyrosol, tryptophol, pyrogallol, catechol, phloroglucinol, ethanol, p-coumaric acid, and caffeic acid [Lactiplantibacillus plantarum WCFS1, Lactiplantibacillus plantarum WCFS1 NCIMB 8826]; nerol + NAD(P)+ -> (2E)-3,7-dimethylocta-2,6-dienal + NAD(P)H + H+ (116% activity compared to activity with benzyl alcohol) [Lactiplantibacillus plantarum WCFS1]; nerol + NAD+ -> (2E)-3,7-dimethylocta-2,6-dienal + NADH + H+ (116% of the activity with benzyl alcohol) [Lactiplantibacillus plantarum]; phenethyl alcohol + NAD(P)+ -> phenylacetaldehyde + NAD(P)H + H+ (73% activity compared to activity with benzyl alcohol) [Lactiplantibacillus plantarum WCFS1]; phenethyl alcohol + NAD+ -> phenylacetaldehyde + NADH + H+ (73% of the activity with benzyl alcohol) [Lactiplantibacillus plantarum]
Cofactors: NAD+ (preferred cofactor compared to NADP+, all of the residues involved in cofactor binding are conserved. Residues Thr178 and Val203 interact with the nicotinamide ring, polypeptide backbone nitrogen atoms of residues Gly201 and Gly202 interact with an oxygen of the phosphate proximal to the nicotinamide group, and His47 binds the diphosphate of the NAD+ coenzyme. An Asp residue determines the specificity for NAD+) [Lactiplantibacillus plantarum WCFS1]; NADP+ (preferred cofactor is NAD+, all of the residues involved in cofactor binding are conserved. An Asp residue determines the specificity for NAD+) [Lactiplantibacillus plantarum WCFS1]
Metals and ions: CaCl2 (10 mM, 1.3fold increase in activity) [Lactiplantibacillus plantarum]; CaCl2 (increases the enzyme activity by 27% at 10 mM) [Lactiplantibacillus plantarum WCFS1]; CdCl2 (10 mM, 1.3fold increase in activity) [Lactiplantibacillus plantarum]; CdCl2 (increases the enzyme activity by 25% at 10 mM) [Lactiplantibacillus plantarum WCFS1]; KBr (10 mM, 1.1fold increase in activity) [Lactiplantibacillus plantarum]; KBr (increases the enzyme activity by 11% at 10 mM) [Lactiplantibacillus plantarum WCFS1]; MgCl2 (10 mM, 1.2fold increase in activity) [Lactiplantibacillus plantarum]; MgCl2 (increases the enzyme activity by 22% at 10 mM) [Lactiplantibacillus plantarum WCFS1]; no effects on the enzyme activity by KCl, NaCl, and NiCl2, and by 10 mM urea and Tween-80 [Lactiplantibacillus plantarum WCFS1]; Zn (zinc-dependent alcohol dehydrogenase. All of the residues involved in zinc binding are conserved) [Lactiplantibacillus plantarum]; Zn2+ (dependent on, a catalytic zinc atom bound at the active site to the ligands Cys46, Asp49, His67, and Cys174 and a structural zinc atom bound to cysteine residues 97, 100, 103, and 111. All of the residues involved in zinc binding are conserved) [Lactiplantibacillus plantarum WCFS1]
Inhibitors (-): 2-mercaptoethanol (10 mM, 76% inhibition) [Lactiplantibacillus plantarum]; 2-mercaptoethanol (inhibits 76% at 10 mM) [Lactiplantibacillus plantarum WCFS1]; Ag+ (inhibits 58% at 10 mM) [Lactiplantibacillus plantarum WCFS1]; AgNO3 (10 mM, 58% inhibition) [Lactiplantibacillus plantarum]; DMSO (10 mM, 20% inhibition) [Lactiplantibacillus plantarum]; DMSO (inhibits 20% at 10 mM) [Lactiplantibacillus plantarum WCFS1]; DTT (10 mM, 84% inhibition) [Lactiplantibacillus plantarum]; DTT (inhibits 84% at 10 mM) [Lactiplantibacillus plantarum WCFS1]; EDTA (10 mM, 22% inhibition) [Lactiplantibacillus plantarum]; EDTA (inhibits 22% at 10 mM) [Lactiplantibacillus plantarum WCFS1]; SDS (10 mM, 86% inhibition) [Lactiplantibacillus plantarum]; SDS (inhibits 86% at 10 mM) [Lactiplantibacillus plantarum WCFS1]
KM: 0.23 mM for benzyl alcohol [Lactiplantibacillus plantarum]; 0.23 mM for benzyl alcohol (pH 5.0, 30°C) [Lactiplantibacillus plantarum WCFS1]
kcat: 3.4 s-1 for benzyl alcohol (pH 5.0, 30°C) [Lactiplantibacillus plantarum WCFS1]
Subunits: x * 40000, recombinant enzyme, SDS-PAGE [Lactiplantibacillus plantarum WCFS1]
Molecular weight: 40000 Da (x * 40000, recombinant enzyme, SDS-PAGE) [Lactiplantibacillus plantarum WCFS1]
pH optimum: 5 [Lactiplantibacillus plantarum, Lactiplantibacillus plantarum WCFS1]
pH range: 3.5-6 (pH 3.5: about 60% of maximal activity, pH 6.0: about 45% of maximal activity) [Lactiplantibacillus plantarum]
Temperature optimum: 30 °C [Lactiplantibacillus plantarum, Lactiplantibacillus plantarum WCFS1]
Temperature range: 20-50 °C (20°C: about 60% of maximal activity, 50°C: about 70% of maximal activity) [Lactiplantibacillus plantarum]; 25-50 °C (activity range) [Lactiplantibacillus plantarum WCFS1]
pI: 5.04 (sequence calculation) [Lactiplantibacillus plantarum WCFS1]
Thermal stability: 30-50 °C (the purified recombinant enzyme remains quite stable) [Lactiplantibacillus plantarum WCFS1]; 70 °C (purified recombinant enzyme, BADH activity significantly decreases to 16% of maximal activity) [Lactiplantibacillus plantarum WCFS1]
Cloning: gene lp_3054, DNA and amino acid sequence determination and analysis, overexpression in Escherichia coli strain JM109 [Lactiplantibacillus plantarum WCFS1]
Purification: recombinant lp_3054 from Escherichia coli strain JM109 [Lactiplantibacillus plantarum WCFS1]
Names used: BADH [Lactiplantibacillus plantarum WCFS1]; benzyl alcohol dehydrogenase [Lactiplantibacillus plantarum WCFS1]; the enzyme is a member of the family of NAD(P)-dependent long-chain zinc-dependent alcohol dehydrogenases [Lactiplantibacillus plantarum WCFS1]